Left side:
- (2R,3S)-piscidate: CHEBI:192789; formula C11H10O7, charge -2; SMILES O=C([O-])[C@@H](O)[C@](O)(Cc1ccc(O)cc1)C(=O)[O-]
- (E)-4-coumaroyl-CoA [trans-4-coumaroyl-CoA(4−)]: CHEBI:85008; formula C30H38N7O18P3S, charge -4; SMILES CC(C)(COP(=O)([O-])OP(=O)([O-])OC[C@H]1O[C@@H](n2cnc3c(N)ncnc32)[C@H](O)[C@@H]1OP(=O)([O-])[O-])[C@@H](O)C(=O)NCCC(=O)NCCSC(=O)/C=C/c1ccc(O)cc1
Right side:
- cimicifugate K: CHEBI:192790; formula C20H16O9, charge -2; SMILES O=C(/C=C/c1ccc(O)cc1)O[C@H](C(=O)[O-])[C@](O)(Cc1ccc(O)cc1)C(=O)[O-]
- CoA [coenzyme A(4−)]: CHEBI:57287; formula C21H32N7O16P3S, charge -4; SMILES CC(C)(COP(=O)([O-])OP(=O)([O-])OC[C@H]1O[C@@H](n2cnc3c(N)ncnc32)[C@H](O)[C@@H]1OP(=O)([O-])[O-])[C@@H](O)C(=O)NCCC(=O)NCCS
Reaction SMILES (left to right): O=C([O-])[C@@H](O)[C@](O)(CC1=CC=C(O)C=C1)C(=O)[O-].CC(C)(COP(=O)([O-])OP(=O)([O-])OC[C@H]1O[C@@H](N2C=NC3=C2N=CN=C3N)[C@H](O)[C@@H]1OP(=O)([O-])[O-])[C@@H](O)C(=O)NCCC(=O)NCCSC(=O)/C=C/C1=CC=C(O)C=C1>>O=C(/C=C/C1=CC=C(O)C=C1)O[C@H](C(=O)[O-])[C@](O)(CC1=CC=C(O)C=C1)C(=O)[O-].CC(C)(COP(=O)([O-])OP(=O)([O-])OC[C@H]1O[C@@H](N2C=NC3=C2N=CN=C3N)[C@H](O)[C@@H]1OP(=O)([O-])[O-])[C@@H](O)C(=O)NCCC(=O)NCCS
Status: approved, chemically balanced.

Enzymes curated in Swiss-Prot (1 proteins, 1 organisms):
- Actaea racemosa (Black cohosh) (Cimicifuga racemosa): HCT1, Hydroxycinnamoyl-CoA:piscidic acid hydroxycinnamoyltransferase (D4NUX0; experimental; PMID:31069522)

Literature: PMID:31069522

These participants make up RHEA:73319: (2R,3S)-piscidate + (E)-4-coumaroyl-CoA = cimicifugate K + CoA
